MNXR131114: beta-lactamase

Reaction: Desacetylcefotaxime (MNXM124309) + H2O (WATER) = Substituted beta-amino acid (MNXM740674)
Not balanced or not checked.
Compounds:
- Desacetylcefotaxime (MNXM124309; hmdb:HMDB0041868), C14H15N5O6S2, charge 0, SMILES CO/N=C(/C1=CSC(=N)N1)C(O)=N[C@@H]1C(=O)N2C(C(=O)O)=C(CO)CS[C@H]12
- H2O (WATER; mnx:WATER), H2O, charge 0, SMILES [H]O[H]
- Substituted beta-amino acid (MNXM740674; sabiorkM:6865)
EC numbers: 3.5.2.6 (beta-lactamase)

The same reaction in each source database:
- SABIO-RK 12150: H2O + Desacetyl cefotaxime = Substituted beta-amino acid
